Olfr681 (MGI:MGI:3030515)
Organism: Mus musculus
Type: Gene Ontology causal activity model

Annotated activities:
- Or56a3b acts causally upstream of or within sensory perception of smell [PMID 14611657]
- Or56a3b acts causally upstream of or within G protein-coupled receptor signaling pathway [PMID 14611657]
- Or56a3b has olfactory receptor activity [PMID 14611657]
Other statements:
- Or56a3b (located in membrane) [PMID 14611657]